MNXR151211: Acyl-CoA dehydrogenase (hexanoyl-CoA)

Reaction: NADH + (2E)-hexenoyl-CoA + H(+) = hexanoyl-CoA + NAD(+)
Mass and charge balanced.
Compounds:
- NADH (MNXM10; chebi:57945), C21H27N7O14P2, charge -2, SMILES NC(=O)C1=CN([C@@H]2O[C@H](COP(=O)([O-])OP(=O)([O-])OC[C@H]3O[C@@H](N4C=NC5=C4N=CN=C5N)[C@H](O)[C@@H]3O)[C@@H](O)[C@H]2O)C=CC1
- (2E)-hexenoyl-CoA (MNXM1104717; chebi:62077), C27H40N7O17P3S, charge -4, SMILES CCC/C=C/C(=O)SCCNC(=O)CCNC(=O)[C@H](O)C(C)(C)COP(=O)([O-])OP(=O)([O-])OC[C@H]1O[C@@H](N2C=NC3=C2N=CN=C3N)[C@H](O)[C@@H]1OP(=O)([O-])[O-]
- H(+) (MNXM1; mnx:PROTON), H, charge 1, SMILES [H+]
- hexanoyl-CoA (MNXM1103616; chebi:62620), C27H42N7O17P3S, charge -4, SMILES CCCCCC(=O)SCCNC(=O)CCNC(=O)[C@H](O)C(C)(C)COP(=O)([O-])OP(=O)([O-])OC[C@H]1O[C@@H](N2C=NC3=C2N=CN=C3N)[C@H](O)[C@@H]1OP(=O)([O-])[O-]
- NAD(+) (MNXM8; chebi:57540), C21H26N7O14P2, charge -1, SMILES NC(=O)C1=CC=C[N+]([C@@H]2O[C@H](COP(=O)([O-])OP(=O)([O-])OC[C@H]3O[C@@H](N4C=NC5=C4N=CN=C5N)[C@H](O)[C@@H]3O)[C@@H](O)[C@H]2O)=C1
EC numbers: 1.1.1; 1.3.1.44 (trans-2-enoyl-CoA reductase (NAD(+)))

The same reaction in each source database:
- BiGG ACOAD2 (Acyl-CoA dehydrogenase (hexanoyl-CoA)): Hexanoyl-CoA (n-C6:0CoA) + Nicotinamide adenine dinucleotide = H+ + Trans-Hex-2-enoyl-CoA + Nicotinamide adenine dinucleotide - reduced
- MetaCyc RXN-12559 (trans-2-hexenoyl-CoA  reductase (NAD+)): hexanoyl-CoA + NAD+ <= (2E)-hex-2-enoyl-CoA + NADH + H+
- Rhea 52576: hexanoyl-CoA + NAD(+) = (2E)-hexenoyl-CoA + NADH + H(+)
- SABIO-RK 4406: NAD+ + Hexanoyl-CoA = NADH + H+ + trans-Hex-2-enoyl-CoA
- ModelSEED rxn10010 (trans-2-hexenoyl-CoA  reductase (NAD+); RXN-12559.c; acyl-CoA dehydrogenase (hexanoyl-CoA); trans-2-hexenoyl-CoA reductase (NAD+)): NADH + H+ + (2E)-Hexenoyl-CoA = NAD + Hexanoyl-CoA
- ModelSEED rxn23001 (trans-2-hexenoyl-CoA  reductase (NAD+); RXN-12559.m; acyl-CoA dehydrogenase (hexanoyl-CoA); trans-2-hexenoyl-CoA reductase (NAD+)): NAD + Hexanoyl-CoA = NADH + H+ + (2E)-Hexenoyl-CoA
- VMH ACOAD2: h + Nicotinamide adenine dinucleotide - reduced + trans-Hex-2-enoyl-CoA => Nicotinamide adenine dinucleotide + Hexanoyl-CoA (n-C6:0CoA)
